MNXR156867: EX ival

Reaction: 3-methylbutanoate (MNXM1137662) [side 1] = 3-methylbutanoate (MNXM1137662) [side 2]
Mass and charge balanced. Transport between compartments.
Compounds:
- 3-methylbutanoate (MNXM1137662; chebi:48942), C5H9O2, charge -1, SMILES CC(C)CC(=O)[O-]

The same reaction in each source database:
- BiGG EX_ival_e (EX ival): Isovalerate [model boundary] = Isovalerate [extracellular]
- BiGG IVALt: Isovalerate [extracellular] = Isovalerate [cytosol]
- VMH ISOVALtex: Isovalerate, 3-Methylbutanoate [extracellular] => Isovalerate, 3-Methylbutanoate [periplasm]
